MNXR153602: fumarate reductase

Reaction: succinate (MNXM25) + menaquinone-6 (MNXM727389) = fumarate (MNXM737340) + menaquinol-6 (MNXM7517)
Mass and charge balanced.

The same reaction in each source database:
- ModelSEED rxn10619 (fumarate reductase; FRD5; fumaratereductase): Fumarate + Menaquinol6 = Succinate + Menaquinone6
